Mechanism of action of anti-BRAF drugs on the RAS signaling pathway
Clinical development of targeted and immune based anti-cancer therapies. N. A. Seebacher, et al. J Exp Clin Cancer Res. 2019;38:156. PMC6460662, F5

Mechanism of action of anti-BRAF drugs on the RAS signaling pathway. RAS activates both the CRAF and the BRAF pathways. Inhibitors for both BRAF and MEK are shown. These inhibitors act to prevent cell proliferation and growth of cancer cells. Sorafenib, vemurafenib, dabrafenib, cobimetinib, regorafenib, and trametinib are all FDA approved for the treatment of cancer

Candidate Homo sapiens genes, from OCR of the figure and alias matching: NRAS, RAF1, MAP2K7, MAP2K1, MAP2K2, EPHB2, MAPK1, MAPK3, BRAF
